Reaction: H2O + 2'-(4-Methylumbelliferyl)-alpha-D-N-acetylneuraminic acid <-> N-Acetylneuraminate + 4-Methylumbelliferone (SABIO-RK) (part 2 of 2)

Homo sapiens: exo-alpha-sialidase (EC 3.2.1.18), NEU2 (Q9Y3R4). Source: Aglycone-focused randomization of 2-difluoromethylphenyl-type sialoside suicide substrates for neuraminidases (PMID 22410247).
  - forward direction; inhibited by 2-Difluoromethyl-4-azidophenyl 5-acetoamido-3,5-dideoxy-D-glycero-alpha-D-galacto-non-2-ulopyranosidonic acid; rate law Inhibition; Ki(2-Difluoromethyl-4-azidophenyl 5-acetoamido-3,5-dideoxy-D-glycero-alpha-D-galacto-non-2-ulopyranosidonic acid) 0.02 M, half-life 342 s, kinact 0.002 s^-1
  - forward direction; inhibited by 4-[3-(2,2-Dichloroacetamido)phenyl]-1H-1,2,3-triazol-1-yl-2-(difluoromethyl)phenyl 5-acetoamido-3,5-dideoxy-D-glycero-alpha-D-galacto-non-2-ulopyranosidonic acid; rate law Inhibition; pH 6.5, 25 °C; concentration(unknown compound) 3e-06 katal l^-1, kinact 0.0009 s^-1, Ki(4-[3-(2,2-Dichloroacetamido)phenyl]-1H-1,2,3-triazol-1-yl-2-(difluoromethyl)phenyl 5-acetoamido-3,5-dideoxy-D-glycero-alpha-D-galacto-non-2-ulopyranosidonic acid) 0.000216 M, concentration(2'-(4-Methylumbelliferyl)-alpha-D-N-acetylneuraminic acid) 0.001 M, half-life 768 s, concentration(4-[3-(2,2-Dichloroacetamido)phenyl]-1H-1,2,3-triazol-1-yl-2-(difluoromethyl)phenyl 5-acetoamido-3,5-dideoxy-D-glycero-alpha-D-galacto-non-2-ulopyranosidonic acid) 5e-05 to 0.0005 M
Human parainfluenza: exo-alpha-sialidase (EC 3.2.1.18), F (F1SWG6). Source: A single amino acid mutation at position 170 of human parainfluenza virus type 1 fusion glycoprotein induces obvious syncytium formation and caspase-3-dependent cell death (PMID 21186250).
  - forward direction; pH 4.6, 37 °C; Vmax 1.217e-06 ± 1.667e-08 M s^-1, Km(2'-(4-Methylumbelliferyl)-alpha-D-N-acetylneuraminic acid) 0.001289 ± 2.9e-05 M, concentration(2'-(4-Methylumbelliferyl)-alpha-D-N-acetylneuraminic acid) 0.0004 to 0.008 M
Human parainfluenza: exo-alpha-sialidase (EC 3.2.1.18), F (F1SWG7). Source: A single amino acid mutation at position 170 of human parainfluenza virus type 1 fusion glycoprotein induces obvious syncytium formation and caspase-3-dependent cell death (PMID 21186250).
  - forward direction
  values for wildtype F glycoprotein, pH 4.6, 37.0 °C: Km(2'-(4-Methylumbelliferyl)-alpha-D-N-acetylneuraminic acid) 0.001289 M
  values for mutant F glycoprotein E170G/A442E, pH 4.6, 37.0 °C: Km(2'-(4-Methylumbelliferyl)-alpha-D-N-acetylneuraminic acid) 0.001122 M
Influenza A virus: exo-alpha-sialidase (EC 3.2.1.18).
  - forward direction; rate law Michaelis-Menten; recombinant; pH 5.9, 37 °C; kcat 5.5 s^-1, Km(2'-(4-Methylumbelliferyl)-alpha-D-N-acetylneuraminic acid) 6.2e-05 M, kcat/Km(2'-(4-Methylumbelliferyl)-alpha-D-N-acetylneuraminic acid) 8.8e+04 M^-1 s^-1, concentration(unknown compound) 8.333e-08 katal l^-1, concentration(2'-(4-Methylumbelliferyl)-alpha-D-N-acetylneuraminic acid) 5e-05 to 0.0005 M
  - forward direction; rate law Michaelis-Menten; recombinant; pH 5.9, 37 °C; concentration(Ca2+) 0.05 M, Km(2'-(4-Methylumbelliferyl)-alpha-D-N-acetylneuraminic acid) 6.3e-05 M, kcat/Km(2'-(4-Methylumbelliferyl)-alpha-D-N-acetylneuraminic acid) 1.03e+05 M^-1 s^-1, concentration(unknown compound) 8.333e-08 katal l^-1, kcat 6.5 s^-1, concentration(2'-(4-Methylumbelliferyl)-alpha-D-N-acetylneuraminic acid) 5e-05 to 0.0005 M
Influenza A virus: exo-alpha-sialidase (EC 3.2.1.18). Source: Inhibition of influenza A virus sialidase activity by sulfatide (PMID 14572650).
  - forward direction; inhibited by Sulfatide
  - forward direction; inhibited by 2-Deoxy-2,3-dehydro-N-acetylneuraminic acid
  - forward direction; inhibited by 4-Guanidino-N-Acetyl-2,3-didehydro-2-deoxyneuraminic acid
Influenza A virus: exo-alpha-sialidase (EC 3.2.1.18). Source: Limited inhibitory effects of oseltamivir and zanamivir on human sialidases (PMID 18694948).
  - forward direction; inhibited by Oseltamivir carboxylate
  - forward direction; inhibited by Zanamivir
Influenza A virus: exo-alpha-sialidase (EC 3.2.1.18). Source: Pandemic H1N1 2009 influenza virus with the H275Y oseltamivir resistance neuraminidase mutation shows a small compromise in enzyme activity and viral fitness (PMID 21172786).
  - forward direction; pH 4.6, 37 °C; Km(2'-(4-Methylumbelliferyl)-alpha-D-N-acetylneuraminic acid) 4.97e-05 ± 3.4e-06 M
  - forward direction
  - forward direction; inhibited by Oseltamivir
  - forward direction; inhibited by Zanamivir
Influenza A virus: exo-alpha-sialidase (EC 3.2.1.18). Source: Hemagglutinin-neuraminidase balance confers respiratory-droplet transmissibility of the pandemic H1N1 influenza virus in ferrets (PMID 21825167).
  - forward direction; rate law Michaelis-Menten; recombinant; 37 °C; concentration(2'-(4-Methylumbelliferyl)-alpha-D-N-acetylneuraminic acid) 0 to 0.0004 M, Km(2'-(4-Methylumbelliferyl)-alpha-D-N-acetylneuraminic acid) 2.05e-05 M
Influenza A virus: exo-alpha-sialidase (EC 3.2.1.18), C5MU95. Source: Hemagglutinin-neuraminidase balance confers respiratory-droplet transmissibility of the pandemic H1N1 influenza virus in ferrets (PMID 21825167).
  - forward direction; rate law Michaelis-Menten; recombinant; 37 °C; concentration(2'-(4-Methylumbelliferyl)-alpha-D-N-acetylneuraminic acid) 0 to 0.0004 M, Km(2'-(4-Methylumbelliferyl)-alpha-D-N-acetylneuraminic acid) 3.05e-05 M
Influenza A virus: exo-alpha-sialidase (EC 3.2.1.18), C5MUD5. Source: Hemagglutinin-neuraminidase balance confers respiratory-droplet transmissibility of the pandemic H1N1 influenza virus in ferrets (PMID 21825167).
  - forward direction; rate law Michaelis-Menten; recombinant; 37 °C; concentration(2'-(4-Methylumbelliferyl)-alpha-D-N-acetylneuraminic acid) 0 to 0.0004 M, Km(2'-(4-Methylumbelliferyl)-alpha-D-N-acetylneuraminic acid) 3.48e-05 M
Influenza A virus: exo-alpha-sialidase (EC 3.2.1.18), NA (E9KMR3). Source: Hemagglutinin-neuraminidase balance confers respiratory-droplet transmissibility of the pandemic H1N1 influenza virus in ferrets (PMID 21825167).
  - forward direction; rate law Michaelis-Menten; recombinant; 37 °C; Km(2'-(4-Methylumbelliferyl)-alpha-D-N-acetylneuraminic acid) 2.97e-05 M, concentration(2'-(4-Methylumbelliferyl)-alpha-D-N-acetylneuraminic acid) 0 to 0.0004 M
Influenza A virus: exo-alpha-sialidase (EC 3.2.1.18), NA (P03468). Source: Variation in the divalent cation requirements of influenza A virus N1 neuraminidases (PMID 16567409).
  - forward direction; rate law Michaelis-Menten; recombinant; pH 5.9, 37 °C; kcat/Km(2'-(4-Methylumbelliferyl)-alpha-D-N-acetylneuraminic acid) 9.1e+04 M^-1 s^-1, Km(2'-(4-Methylumbelliferyl)-alpha-D-N-acetylneuraminic acid) 4.7e-05 M, concentration(2'-(4-Methylumbelliferyl)-alpha-D-N-acetylneuraminic acid) 5e-05 to 0.0005 M, concentration(unknown compound) 8.333e-08 katal l^-1, kcat 4.37 s^-1
  - forward direction; cofactor Ca2+; rate law Michaelis-Menten; recombinant; pH 5.9, 37 °C; concentration(unknown compound) 8.333e-08 katal l^-1, concentration(2'-(4-Methylumbelliferyl)-alpha-D-N-acetylneuraminic acid) 5e-05 to 0.0005 M, concentration(Ca2+) 0.05 M, Km(2'-(4-Methylumbelliferyl)-alpha-D-N-acetylneuraminic acid) 4.5e-05 M, kcat/Km(2'-(4-Methylumbelliferyl)-alpha-D-N-acetylneuraminic acid) 1.75e+05 M^-1 s^-1, kcat 7.78 s^-1
Influenza A virus: exo-alpha-sialidase (EC 3.2.1.18), NA (P03468). Source: Limited inhibitory effects of oseltamivir and zanamivir on human sialidases (PMID 18694948).
  - forward direction; inhibited by Oseltamivir carboxylate
  - forward direction; inhibited by Zanamivir
Influenza A virus: exo-alpha-sialidase (EC 3.2.1.18), NA (P03468). Source: Hemagglutinin-neuraminidase balance confers respiratory-droplet transmissibility of the pandemic H1N1 influenza virus in ferrets (PMID 21825167).
  - forward direction; rate law Michaelis-Menten; recombinant; 37 °C; concentration(2'-(4-Methylumbelliferyl)-alpha-D-N-acetylneuraminic acid) 0 to 0.0004 M, Km(2'-(4-Methylumbelliferyl)-alpha-D-N-acetylneuraminic acid) 2.5e-05 M
Influenza A virus: exo-alpha-sialidase (EC 3.2.1.18), NA (P03469). Source: Variation in the divalent cation requirements of influenza A virus N1 neuraminidases (PMID 16567409).
  - forward direction; rate law Michaelis-Menten; recombinant; pH 5.9, 37 °C; concentration(2'-(4-Methylumbelliferyl)-alpha-D-N-acetylneuraminic acid) 5e-05 to 0.0005 M, concentration(unknown compound) 8.333e-08 katal l^-1, kcat/Km(2'-(4-Methylumbelliferyl)-alpha-D-N-acetylneuraminic acid) 7.2e+04 M^-1 s^-1, Km(2'-(4-Methylumbelliferyl)-alpha-D-N-acetylneuraminic acid) 4.9e-05 M, kcat 3.63 s^-1
  - forward direction; cofactor Ca2+; rate law Michaelis-Menten; recombinant; pH 5.9, 37 °C; concentration(2'-(4-Methylumbelliferyl)-alpha-D-N-acetylneuraminic acid) 5e-05 to 0.0005 M, concentration(unknown compound) 8.333e-08 katal l^-1, Km(2'-(4-Methylumbelliferyl)-alpha-D-N-acetylneuraminic acid) 4.3e-05 M, concentration(Ca2+) 0.05 M, kcat 6.5 s^-1, kcat/Km(2'-(4-Methylumbelliferyl)-alpha-D-N-acetylneuraminic acid) 1.47e+05 M^-1 s^-1
Influenza A virus: exo-alpha-sialidase (EC 3.2.1.18), NA (P03471). Source: Inhibition of influenza A virus sialidase activity by sulfatide (PMID 14572650).
  - forward direction; inhibited by Sulfatide
  - forward direction; inhibited by 2-Deoxy-2,3-dehydro-N-acetylneuraminic acid
  - forward direction; inhibited by 4-Guanidino-N-Acetyl-2,3-didehydro-2-deoxyneuraminic acid
Influenza A virus: exo-alpha-sialidase (EC 3.2.1.18), Q1K9L1. Source: Variation in the divalent cation requirements of influenza A virus N1 neuraminidases (PMID 16567409).
  - forward direction; rate law Michaelis-Menten; recombinant; pH 5.9, 37 °C; Km(2'-(4-Methylumbelliferyl)-alpha-D-N-acetylneuraminic acid) 4.6e-05 M, kcat 3.7 s^-1, concentration(unknown compound) 8.333e-08 katal l^-1, concentration(2'-(4-Methylumbelliferyl)-alpha-D-N-acetylneuraminic acid) 5e-05 to 0.0005 M, kcat/Km(2'-(4-Methylumbelliferyl)-alpha-D-N-acetylneuraminic acid) 7.9e+04 M^-1 s^-1
  - forward direction; cofactor Ca2+; rate law Michaelis-Menten; recombinant; pH 5.9, 37 °C; kcat 6.5 s^-1, kcat/Km(2'-(4-Methylumbelliferyl)-alpha-D-N-acetylneuraminic acid) 1.51e+05 M^-1 s^-1, concentration(Ca2+) 0.05 M, concentration(2'-(4-Methylumbelliferyl)-alpha-D-N-acetylneuraminic acid) 5e-05 to 0.0005 M, concentration(unknown compound) 8.333e-08 katal l^-1, Km(2'-(4-Methylumbelliferyl)-alpha-D-N-acetylneuraminic acid) 4.4e-05 M
Influenza A virus: exo-alpha-sialidase (EC 3.2.1.18), Q288X1. Source: Variation in the divalent cation requirements of influenza A virus N1 neuraminidases (PMID 16567409).
  - forward direction; rate law Michaelis-Menten; recombinant; pH 5.9, 37 °C; concentration(2'-(4-Methylumbelliferyl)-alpha-D-N-acetylneuraminic acid) 5e-05 to 0.0005 M, kcat/Km(2'-(4-Methylumbelliferyl)-alpha-D-N-acetylneuraminic acid) 7.8e+04 M^-1 s^-1, kcat 3.1 s^-1, concentration(unknown compound) 8.333e-08 katal l^-1, Km(2'-(4-Methylumbelliferyl)-alpha-D-N-acetylneuraminic acid) 4.1e-05 M
  - forward direction; cofactor Ca2+; rate law Michaelis-Menten; recombinant; pH 5.9, 37 °C; concentration(2'-(4-Methylumbelliferyl)-alpha-D-N-acetylneuraminic acid) 5e-05 to 0.0005 M, kcat 6.11 s^-1, Km(2'-(4-Methylumbelliferyl)-alpha-D-N-acetylneuraminic acid) 4e-05 M, concentration(unknown compound) 8.333e-08 katal l^-1, concentration(Ca2+) 0.05 M, kcat/Km(2'-(4-Methylumbelliferyl)-alpha-D-N-acetylneuraminic acid) 1.47e+05 M^-1 s^-1
Influenza A virus: exo-alpha-sialidase (EC 3.2.1.18), NA (Q6DPL2). Source: Crystal structures of oseltamivir-resistant influenza virus neuraminidase mutants (PMID 18480754).
  - forward direction; inhibited by Oseltamivir; rate law Competitive inhibition; Ki(Oseltamivir) 3.2e-10 M, rate const. 2.52e+06 ± 2.1e+05 M^-1 s^-1, Km(2'-(4-Methylumbelliferyl)-alpha-D-N-acetylneuraminic acid) 6.3e-06 M, concentration(unknown compound) 1e-10 to 5e-10 M, concentration(2'-(4-Methylumbelliferyl)-alpha-D-N-acetylneuraminic acid) 2e-06 to 0.0002 M, rate const. 8.1e+04 ± 1.2e+04 s^-1
  - forward direction; inhibited by Zanamivir; rate law Competitive inhibition; Ki(Zanamivir) 1e-10 M, concentration(2'-(4-Methylumbelliferyl)-alpha-D-N-acetylneuraminic acid) 2e-06 to 0.0002 M, concentration(unknown compound) 1e-10 to 5e-10 M, rate const. 9500 ± 1300 s^-1, rate const. 9.5e+05 ± 8e+04 M^-1 s^-1, Km(2'-(4-Methylumbelliferyl)-alpha-D-N-acetylneuraminic acid) 6.3e-06 M
  - forward direction; inhibited by Oseltamivir
  - forward direction; inhibited by Zanamivir
Influenza A virus: exo-alpha-sialidase (EC 3.2.1.18), NA (Q75VQ4). Source: Limited inhibitory effects of oseltamivir and zanamivir on human sialidases (PMID 18694948).
  - forward direction; inhibited by Oseltamivir carboxylate
  - forward direction; inhibited by Zanamivir
Influenza A virus: exo-alpha-sialidase (EC 3.2.1.18), NA (Q8JSD9). Source: Variation in the divalent cation requirements of influenza A virus N1 neuraminidases (PMID 16567409).
  - forward direction; rate law Michaelis-Menten; recombinant; pH 5.9, 37 °C; kcat/Km(2'-(4-Methylumbelliferyl)-alpha-D-N-acetylneuraminic acid) 7.2e+04 M^-1 s^-1, kcat 3.38 s^-1, concentration(2'-(4-Methylumbelliferyl)-alpha-D-N-acetylneuraminic acid) 5e-05 to 0.0005 M, Km(2'-(4-Methylumbelliferyl)-alpha-D-N-acetylneuraminic acid) 4.5e-05 M, concentration(unknown compound) 8.333e-08 katal l^-1
  - forward direction; cofactor Ca2+; rate law Michaelis-Menten; recombinant; pH 5.9, 37 °C; kcat/Km(2'-(4-Methylumbelliferyl)-alpha-D-N-acetylneuraminic acid) 1.56e+05 M^-1 s^-1, concentration(2'-(4-Methylumbelliferyl)-alpha-D-N-acetylneuraminic acid) 5e-05 to 0.0005 M, concentration(Ca2+) 0.05 M, Km(2'-(4-Methylumbelliferyl)-alpha-D-N-acetylneuraminic acid) 4.1e-05 M, kcat 6.51 s^-1, concentration(unknown compound) 8.333e-08 katal l^-1
Influenza A virus: exo-alpha-sialidase (EC 3.2.1.18), NA (Q9IGQ6). Source: Influenza virus neuraminidase inhibitory activity of phlorotannins from the edible brown alga Ecklonia cava (PMID 21585204).
  - forward direction; inhibited by Eckol; rate law Noncompetitive inhibition; recombinant; pH 7.5, 22 °C; concentration(2'-(4-Methylumbelliferyl)-alpha-D-N-acetylneuraminic acid) 0.0002 M, concentration(Eckol) 5e-07 to 0.0002 M, IC50(Eckol) 8.95e-05 ± 9e-06 M, concentration(unknown compound) 1.25e-11 mg/ml, Ki(Eckol) 5.2e-05 ± 1.7e-06 M
  - forward direction; inhibited by 7-Phloroeckol; rate law Noncompetitive inhibition; recombinant; pH 7.5, 22 °C; concentration(2'-(4-Methylumbelliferyl)-alpha-D-N-acetylneuraminic acid) 0.0002 M, concentration(unknown compound) 1.25e-11 mg/ml, IC50(7-Phloroeckol) 4.42e-05 ± 1.7e-06 M, Ki(7-Phloroeckol) 3.65e-05 ± 3e-06 M, concentration(7-Phloroeckol) 5e-07 to 0.0002 M
  - forward direction; inhibited by Phlorofucofuroeckol; rate law Noncompetitive inhibition; recombinant; pH 7.5, 22 °C; IC50(Phlorofucofuroeckol) 4.5e-06 ± 2.2e-06 M, concentration(2'-(4-Methylumbelliferyl)-alpha-D-N-acetylneuraminic acid) 0.0002 M, concentration(Phlorofucofuroeckol) 5e-07 to 0.0002 M, concentration(unknown compound) 1.25e-11 mg/ml, Ki(Phlorofucofuroeckol) 7.2e-06 ± 1e-07 M
  - forward direction; inhibited by Dieckol; rate law Noncompetitive inhibition; recombinant; pH 7.5, 22 °C; concentration(unknown compound) 1.25e-11 mg/ml, concentration(2'-(4-Methylumbelliferyl)-alpha-D-N-acetylneuraminic acid) 0.0002 M, Ki(Dieckol) 1.6e-05 ± 3.5e-06 M, concentration(Dieckol) 5e-07 to 0.0002 M, IC50(Dieckol) 2.02e-05 ± 3.2e-06 M
Influenza B virus: exo-alpha-sialidase (EC 3.2.1.18). Source: An O-glycoside of sialic acid derivative that inhibits both hemagglutinin and sialidase activities of influenza viruses (PMID 11971862).
  - forward direction; inhibited by Neu5Ac3alphaF-DSPE
Influenza B virus: exo-alpha-sialidase (EC 3.2.1.18), NA (B6ZII8). Source: An O-glycoside of sialic acid derivative that inhibits both hemagglutinin and sialidase activities of influenza viruses (PMID 11971862).
  - forward direction; inhibited by Neu5Ac3alphaF-DSPE
Influenza B virus: exo-alpha-sialidase (EC 3.2.1.18), F1SXA9. Source: An O-glycoside of sialic acid derivative that inhibits both hemagglutinin and sialidase activities of influenza viruses (PMID 11971862).
  - forward direction; inhibited by Neu5Ac3alphaF-DSPE
Influenza B virus: exo-alpha-sialidase (EC 3.2.1.18), I1Z2N5. Source: An O-glycoside of sialic acid derivative that inhibits both hemagglutinin and sialidase activities of influenza viruses (PMID 11971862).
  - forward direction; inhibited by Neu5Ac3alphaF-DSPE
Influenza B virus: exo-alpha-sialidase (EC 3.2.1.18), NA (P03468). Source: An O-glycoside of sialic acid derivative that inhibits both hemagglutinin and sialidase activities of influenza viruses (PMID 11971862).
  - forward direction; inhibited by Neu5Ac3alphaF-DSPE
Influenza B virus: exo-alpha-sialidase (EC 3.2.1.18), NA (P03474). Source: Site-directed mutagenesis of catalytic residues of influenza virus neuraminidase as an aid to drug design (PMID 9874196).
  - forward direction; rate law Michaelis-Menten; recombinant; pH 6, 37 °C; Vmax 2.5e-12 ± 2e-13 mol/s, Km(2'-(4-Methylumbelliferyl)-alpha-D-N-acetylneuraminic acid) 4.8e-05 ± 6e-06 M, kcat 0.5 ± 0.25 s^-1, concentration(2'-(4-Methylumbelliferyl)-alpha-D-N-acetylneuraminic acid) 1e-06 to 0.00023 M, kcat/Km(2'-(4-Methylumbelliferyl)-alpha-D-N-acetylneuraminic acid) 1.04e+04 ± 5300 M^-1 s^-1
  - forward direction
  - forward direction; inhibited by 2-Deoxy-2,3-dehydro-N-acetylneuraminic acid; rate law Competitive inhibition; recombinant; pH 6, 37 °C; Vmax 2.5e-12 ± 2e-13 mol/s, concentration(2'-(4-Methylumbelliferyl)-alpha-D-N-acetylneuraminic acid) 6.7e-05 M, concentration(2-Deoxy-2,3-dehydro-N-acetylneuraminic acid) 3.3e-05 to 0.000167 M, Km(2'-(4-Methylumbelliferyl)-alpha-D-N-acetylneuraminic acid) 4.8e-05 ± 6e-06 M, Ki(2-Deoxy-2,3-dehydro-N-acetylneuraminic acid) 5.3e-05 ± 1.5e-05 M
  - forward direction; inhibited by 2-Deoxy-2,3-dehydro-N-acetylneuraminic acid
Influenza B virus: exo-alpha-sialidase (EC 3.2.1.18), Q0KJ28. Source: An O-glycoside of sialic acid derivative that inhibits both hemagglutinin and sialidase activities of influenza viruses (PMID 11971862).
  - forward direction; inhibited by Neu5Ac3alphaF-DSPE
Influenza B virus: exo-alpha-sialidase (EC 3.2.1.18), NA (Q67026). Source: An O-glycoside of sialic acid derivative that inhibits both hemagglutinin and sialidase activities of influenza viruses (PMID 11971862).
  - forward direction; inhibited by Neu5Ac3alphaF-DSPE
Influenza B virus: exo-alpha-sialidase (EC 3.2.1.18), NA (Q75VQ4). Source: An O-glycoside of sialic acid derivative that inhibits both hemagglutinin and sialidase activities of influenza viruses (PMID 11971862).
  - forward direction; inhibited by Neu5Ac3alphaF-DSPE
Influenza B virus: exo-alpha-sialidase (EC 3.2.1.18), Q7TH33. Source: An O-glycoside of sialic acid derivative that inhibits both hemagglutinin and sialidase activities of influenza viruses (PMID 11971862).
  - forward direction; inhibited by Neu5Ac3alphaF-DSPE
Micromonospora viridifaciens: exo-alpha-sialidase (EC 3.2.1.18), nedA (Q02834). Source: Bacterial and viral sialidases: contribution of the conserved active site glutamate to catalysis (PMID 22133027).
  - forward direction
  values for mutant E260C, pH 5.25, 25.0 °C: Km(2'-(4-Methylumbelliferyl)-alpha-D-N-acetylneuraminic acid) 2.3e-06 M, kcat(2'-(4-Methylumbelliferyl)-alpha-D-N-acetylneuraminic acid) 0.183 s^-1, kcat/Km(2'-(4-Methylumbelliferyl)-alpha-D-N-acetylneuraminic acid) 8.1e+04 M^-1 s^-1
  values for mutant E260C, pH 3.78, 25.0 °C: Km(2'-(4-Methylumbelliferyl)-alpha-D-N-acetylneuraminic acid) 6.3e-06 M, kcat(2'-(4-Methylumbelliferyl)-alpha-D-N-acetylneuraminic acid) 0.309 s^-1, kcat/Km(2'-(4-Methylumbelliferyl)-alpha-D-N-acetylneuraminic acid) 4.9e+04 M^-1 s^-1
  values for mutant E260C, pH 4.2, 25.0 °C: Km(2'-(4-Methylumbelliferyl)-alpha-D-N-acetylneuraminic acid) 1.47e-05 M, kcat(2'-(4-Methylumbelliferyl)-alpha-D-N-acetylneuraminic acid) 0.575 s^-1, kcat/Km(2'-(4-Methylumbelliferyl)-alpha-D-N-acetylneuraminic acid) 3.9e+04 M^-1 s^-1
  values for mutant E260C, pH 4.75, 25.0 °C: Km(2'-(4-Methylumbelliferyl)-alpha-D-N-acetylneuraminic acid) 1.21e-05 M, kcat(2'-(4-Methylumbelliferyl)-alpha-D-N-acetylneuraminic acid) 0.434 s^-1, kcat/Km(2'-(4-Methylumbelliferyl)-alpha-D-N-acetylneuraminic acid) 3.6e+04 M^-1 s^-1
  values for mutant E260C, pH 5.0, 25.0 °C: Km(2'-(4-Methylumbelliferyl)-alpha-D-N-acetylneuraminic acid) 1.21e-05 M, kcat(2'-(4-Methylumbelliferyl)-alpha-D-N-acetylneuraminic acid) 0.446 s^-1, kcat/Km(2'-(4-Methylumbelliferyl)-alpha-D-N-acetylneuraminic acid) 3.7e+04 M^-1 s^-1
  values for mutant E260C, pH 5.62, 25.0 °C: Km(2'-(4-Methylumbelliferyl)-alpha-D-N-acetylneuraminic acid) 1.67e-05 M, kcat(2'-(4-Methylumbelliferyl)-alpha-D-N-acetylneuraminic acid) 0.33 s^-1, kcat/Km(2'-(4-Methylumbelliferyl)-alpha-D-N-acetylneuraminic acid) 2e+04 M^-1 s^-1
  values for mutant E260C, pH 6.2, 25.0 °C: Km(2'-(4-Methylumbelliferyl)-alpha-D-N-acetylneuraminic acid) 1.1e-05 M, kcat(2'-(4-Methylumbelliferyl)-alpha-D-N-acetylneuraminic acid) 0.242 s^-1, kcat/Km(2'-(4-Methylumbelliferyl)-alpha-D-N-acetylneuraminic acid) 2.2e+04 M^-1 s^-1
  values for mutant E260C, pH 6.5, 25.0 °C: Km(2'-(4-Methylumbelliferyl)-alpha-D-N-acetylneuraminic acid) 5.1e-06 M, kcat(2'-(4-Methylumbelliferyl)-alpha-D-N-acetylneuraminic acid) 0.101 s^-1, kcat/Km(2'-(4-Methylumbelliferyl)-alpha-D-N-acetylneuraminic acid) 2e+04 M^-1 s^-1
  values for mutant E260C, pH 7.2, 25.0 °C: Km(2'-(4-Methylumbelliferyl)-alpha-D-N-acetylneuraminic acid) 5.3e-06 M, kcat(2'-(4-Methylumbelliferyl)-alpha-D-N-acetylneuraminic acid) 0.0477 s^-1, kcat/Km(2'-(4-Methylumbelliferyl)-alpha-D-N-acetylneuraminic acid) 9000 M^-1 s^-1
  values for mutant E260C, pH 7.4, 25.0 °C: Km(2'-(4-Methylumbelliferyl)-alpha-D-N-acetylneuraminic acid) 5.3e-06 M, kcat(2'-(4-Methylumbelliferyl)-alpha-D-N-acetylneuraminic acid) 0.0342 s^-1, kcat/Km(2'-(4-Methylumbelliferyl)-alpha-D-N-acetylneuraminic acid) 6500 M^-1 s^-1
  values for mutant E260C, pH 7.56, 25.0 °C: Km(2'-(4-Methylumbelliferyl)-alpha-D-N-acetylneuraminic acid) 3.6e-06 M, kcat(2'-(4-Methylumbelliferyl)-alpha-D-N-acetylneuraminic acid) 0.0232 s^-1, kcat/Km(2'-(4-Methylumbelliferyl)-alpha-D-N-acetylneuraminic acid) 6500 M^-1 s^-1
  values for mutant E260C, pH 7.9, 25.0 °C: Km(2'-(4-Methylumbelliferyl)-alpha-D-N-acetylneuraminic acid) 3.3e-06 M, kcat(2'-(4-Methylumbelliferyl)-alpha-D-N-acetylneuraminic acid) 0.194 s^-1, kcat/Km(2'-(4-Methylumbelliferyl)-alpha-D-N-acetylneuraminic acid) 5900 M^-1 s^-1
  values for mutant E260D, pH 3.6, 25.0 °C: Km(2'-(4-Methylumbelliferyl)-alpha-D-N-acetylneuraminic acid) 3e-05 M, kcat(2'-(4-Methylumbelliferyl)-alpha-D-N-acetylneuraminic acid) 0.0292 s^-1, kcat/Km(2'-(4-Methylumbelliferyl)-alpha-D-N-acetylneuraminic acid) 9.6e+04 M^-1 s^-1
  values for mutant E260D, pH 3.78, 25.0 °C: Km(2'-(4-Methylumbelliferyl)-alpha-D-N-acetylneuraminic acid) 3.2e-05 M, kcat(2'-(4-Methylumbelliferyl)-alpha-D-N-acetylneuraminic acid) 0.036 s^-1, kcat/Km(2'-(4-Methylumbelliferyl)-alpha-D-N-acetylneuraminic acid) 1.13e+05 M^-1 s^-1
  values for mutant E260D, pH 4.2, 25.0 °C: Km(2'-(4-Methylumbelliferyl)-alpha-D-N-acetylneuraminic acid) 3.2e-05 M, kcat(2'-(4-Methylumbelliferyl)-alpha-D-N-acetylneuraminic acid) 0.0664 s^-1, kcat/Km(2'-(4-Methylumbelliferyl)-alpha-D-N-acetylneuraminic acid) 2.1e+05 M^-1 s^-1
  values for mutant E260D, pH 4.75, 25.0 °C: Km(2'-(4-Methylumbelliferyl)-alpha-D-N-acetylneuraminic acid) 1.9e-05 M, kcat(2'-(4-Methylumbelliferyl)-alpha-D-N-acetylneuraminic acid) 0.0533 s^-1, kcat/Km(2'-(4-Methylumbelliferyl)-alpha-D-N-acetylneuraminic acid) 2.9e+05 M^-1 s^-1
  values for mutant E260D, pH 5.3, 25.0 °C: Km(2'-(4-Methylumbelliferyl)-alpha-D-N-acetylneuraminic acid) 7.1e-06 M, kcat(2'-(4-Methylumbelliferyl)-alpha-D-N-acetylneuraminic acid) 0.0219 s^-1, kcat/Km(2'-(4-Methylumbelliferyl)-alpha-D-N-acetylneuraminic acid) 3.1e+05 M^-1 s^-1
  values for mutant E260D, pH 5.62, 25.0 °C: Km(2'-(4-Methylumbelliferyl)-alpha-D-N-acetylneuraminic acid) 7.9e-06 M, kcat(2'-(4-Methylumbelliferyl)-alpha-D-N-acetylneuraminic acid) 0.0161 s^-1, kcat/Km(2'-(4-Methylumbelliferyl)-alpha-D-N-acetylneuraminic acid) 2e+05 M^-1 s^-1
  values for mutant E260D, pH 6.2, 25.0 °C: Km(2'-(4-Methylumbelliferyl)-alpha-D-N-acetylneuraminic acid) 7e-06 M, kcat(2'-(4-Methylumbelliferyl)-alpha-D-N-acetylneuraminic acid) 0.0105 s^-1, kcat/Km(2'-(4-Methylumbelliferyl)-alpha-D-N-acetylneuraminic acid) 1.5e+05 M^-1 s^-1
  values for mutant E260D, pH 5.25, 25.0 °C: kcat/Km(2'-(4-Methylumbelliferyl)-alpha-D-N-acetylneuraminic acid) 2.86e+05 M^-1 s^-1
Newcastle disease virus: exo-alpha-sialidase (EC 3.2.1.18). Source: Sialidase, receptor-binding and fusion-promotion activities of Newcastle disease virus haemagglutinin-neuraminidase glycoprotein: a mutational and kinetic study (PMID 15218183).
  - forward direction; rate law Substrate inhibition; recombinant; pH 6.5; Ki(2'-(4-Methylumbelliferyl)-alpha-D-N-acetylneuraminic acid) 0.0247 ± 0.00552 M, concentration(2'-(4-Methylumbelliferyl)-alpha-D-N-acetylneuraminic acid) 5e-05 to 0.01 M, Vmax 1.279e-05 ± 6.525e-07 M s^-1, Km(2'-(4-Methylumbelliferyl)-alpha-D-N-acetylneuraminic acid) 0.0005 ± 5e-05 M
  - forward direction
Oncorhynchus mykiss: exo-alpha-sialidase (EC 3.2.1.18). Source: Identification, developmental expression and tissue distribution of deaminoneuraminate hydrolase (KDNase) activity in rainbow trout (PMID 7827413).
  - forward direction; pH 4.4, 25 °C; Km(2'-(4-Methylumbelliferyl)-alpha-D-N-acetylneuraminic acid) 2.58e-05 M, Vmax 2.533e-07 M s^-1
Paenarthrobacter ureafaciens: exo-alpha-sialidase (EC 3.2.1.18), sia-AU (Q5W7Q2). Source: The synthesis of 4-methylumbelliferyl alpha-ketoside of N-acetylneuraminic acid and its use in a fluorometric assay for neuraminidase (PMID 6243885).
  - forward direction; rate law Michaelis-Menten; pH 5.6, 37 °C; concentration(2'-(4-Methylumbelliferyl)-alpha-D-N-acetylneuraminic acid) 0.000125 M, Km(2'-(4-Methylumbelliferyl)-alpha-D-N-acetylneuraminic acid) 0.0006 M
Streptococcus sanguis: exo-alpha-sialidase (EC 3.2.1.18). Source: A neuraminidase from Streptococcus sanguis that can release O-acetylated sialic acids (PMID 6630194).
  - forward direction; rate law Michaelis-Menten; pH 6; concentration(2'-(4-Methylumbelliferyl)-alpha-D-N-acetylneuraminic acid) 2.5e-05 to 0.0006 M, Km(2'-(4-Methylumbelliferyl)-alpha-D-N-acetylneuraminic acid) 4.7e-05 M, Vmax 1.248e-05 mol s^-1 g^-1
  - forward direction; inhibited by 2-Deoxy-2,3-dehydro-N-acetylneuraminic acid; rate law Competitive inhibition; pH 6; concentration(2'-(4-Methylumbelliferyl)-alpha-D-N-acetylneuraminic acid) 2.5e-05 to 0.0006 M, concentration(2-Deoxy-2,3-dehydro-N-acetylneuraminic acid) 0 to 3e-05 M, Ki(2-Deoxy-2,3-dehydro-N-acetylneuraminic acid) 7e-06 M
Trypanosoma brucei brucei: exo-alpha-sialidase (EC 3.2.1.18), Q9GSF0. Source: The trans-sialidase from the african trypanosome Trypanosoma brucei (PMID 12071958).
  - forward direction; rate law Michaelis-Menten; recombinant; pH 6.9, 35 °C; concentration(2'-(4-Methylumbelliferyl)-alpha-D-N-acetylneuraminic acid) 5e-05 to 0.002 M, Vmax 7.637e-05 mol s^-1 g^-1, Km(2'-(4-Methylumbelliferyl)-alpha-D-N-acetylneuraminic acid) 0.0012 M
Vibrio cholerae: exo-alpha-sialidase (EC 3.2.1.18). Source: Prenylated pterocarpans as bacterial neuraminidase inhibitors (PMID 20363636).
  - forward direction; inhibited by Demethylmedicarpin
  - forward direction; inhibited by Neorautenol
  - forward direction; inhibited by Isoneorautenol C
  - forward direction; inhibited by (-)-Phaseollin
  - forward direction; inhibited by Eryvarin D
  - forward direction; inhibited by Erythribyssin O
  - forward direction; inhibited by Calopocarpin
  - forward direction; inhibited by Erythribyssin L
  - forward direction; inhibited by Erysubin D
  - forward direction; inhibited by Erysubin E
  - forward direction; inhibited by Erythribyssin D
  - forward direction; inhibited by Erythribyssin M
  - forward direction; inhibited by Cristacarpin
  - forward direction; inhibited by Sophorapterocarpan A
  - forward direction; inhibited by Erystagallin A
Vibrio cholerae: exo-alpha-sialidase (EC 3.2.1.18). Source: Aglycone-focused randomization of 2-difluoromethylphenyl-type sialoside suicide substrates for neuraminidases (PMID 22410247).
  - forward direction; inhibited by 2-Difluoromethyl-4-azidophenyl 5-acetoamido-3,5-dideoxy-D-glycero-alpha-D-galacto-non-2-ulopyranosidonic acid; rate law Inhibition; Ki(2-Difluoromethyl-4-azidophenyl 5-acetoamido-3,5-dideoxy-D-glycero-alpha-D-galacto-non-2-ulopyranosidonic acid) 0.0027 M, half-life 354 s, kinact 0.001833 s^-1
  - forward direction; inhibited by 4-{[2-Methoxy-5-(trifluoromethyl)pyridin-3-ylcarbamoyloxy]methyl}-1H-1,2,3-triazol-1-yl-2-(difluoromethyl)phenyl 5-acetoamido-3,5-dideoxy-D-glycero-alpha-D-galacto-non-2-ulopyranosidonic acid; rate law Inhibition; pH 6.5, 25 °C; Ki(4-{[2-Methoxy-5-(trifluoromethyl)pyridin-3-ylcarbamoyloxy]methyl}-1H-1,2,3-triazol-1-yl-2-(difluoromethyl)phenyl 5-acetoamido-3,5-dideoxy-D-glycero-alpha-D-galacto-non-2-ulopyranosidonic acid) 6.1e-05 M, concentration(unknown compound) 2.333e-06 katal l^-1, concentration(4-{[2-Methoxy-5-(trifluoromethyl)pyridin-3-ylcarbamoyloxy]methyl}-1H-1,2,3-triazol-1-yl-2-(difluoromethyl)phenyl 5-acetoamido-3,5-dideoxy-D-glycero-alpha-D-galacto-non-2-ulopyranosidonic acid) 1e-05 to 0.0002 M, concentration(2'-(4-Methylumbelliferyl)-alpha-D-N-acetylneuraminic acid) 0.002 M, kinact 0.001517 s^-1, half-life 456 s
Vibrio cholerae: exo-alpha-sialidase (EC 3.2.1.18). Source: Fluorometric assay of neuraminidase with a sodium (4-methylumbelliferyl-alpha-D-N-acetylneuraminate) substrate (PMID 464297).
  - forward direction; pH 4.6, 37 °C; Km(2'-(4-Methylumbelliferyl)-alpha-D-N-acetylneuraminic acid) 0.0015 M, concentration(2'-(4-Methylumbelliferyl)-alpha-D-N-acetylneuraminic acid) 0 to 0.0008 M
  - forward direction; rate law Competitive product inhibition; pH 4.6, 37 °C; Ki(N-Acetylneuraminate) 0.0061 M, concentration(N-Acetylneuraminate) 0 to 0.01 M
Also curated for: Homo sapiens EC 3.2.1.18 exo-alpha-sialidase (PMID 8862471).